MNXR174852: ATP phosphohydrolase (disaccharide-importing)

Reaction: H(+) [side 1] + ADP [side 1] + neoagarohexaose [side 1] + phosphate [side 1] = ATP [side 1] + neoagarohexaose [side 2] + H2O [side 1]
Mass and charge balanced. Transport between compartments.
Compounds:
- H(+) (MNXM1; mnx:PROTON), H, charge 1, SMILES [H+]
- ADP (MNXM40333; chebi:456216), C10H12N5O10P2, charge -3, SMILES NC1=NC=NC2=C1N=CN2[C@@H]1O[C@H](COP(=O)([O-])OP(=O)([O-])[O-])[C@@H](O)[C@H]1O
- neoagarohexaose (MNXM8937; metacycM:CPD-13436), C36H56O28, charge 0, SMILES OC[C@H]1O[C@@H](O)[C@H](O)[C@@H](O[C@@H]2O[C@H]3CO[C@@H]([C@@H]2O)[C@@H]3O[C@@H]2O[C@H](CO)[C@H](O)[C@H](O[C@@H]3O[C@H]4CO[C@@H]([C@@H]3O)[C@@H]4O[C@@H]3O[C@H](CO)[C@H](O)[C@H](O[C@@H]4O[C@H]5CO[C@@H]([C@@H]4O)[C@@H]5O)[C@H]3O)[C@H]2O)[C@H]1O
- phosphate (MNXM9; chebi:43474), HO4P, charge -2, SMILES [H]OP(=O)([O-])[O-]
- ATP (MNXM3; chebi:30616), C10H12N5O13P3, charge -4, SMILES NC1=NC=NC2=C1N=CN2[C@@H]1O[C@H](COP(=O)([O-])OP(=O)([O-])OP(=O)([O-])[O-])[C@@H](O)[C@H]1O
- H2O (WATER; mnx:WATER), H2O, charge 0, SMILES [H]O[H]
EC numbers: 3.6.3.18 (Transferred entry: 7.5.2.2)

The same reaction in each source database:
- ModelSEED rxn18533 (ATP phosphohydrolase (disaccharide-importing); 3.6.3.18-RXN.ce.metaexp.CPD-13436_CPD-13436; oligosaccharide-transporting ATPase): H2O [inside] + ATP [inside] + neoagarohexaose [outside] = ADP [inside] + Phosphate [inside] + H+ [inside] + neoagarohexaose [inside]
